Ligand: ZWB67
Type: antibody

Targets:
CD3e [CD3E] (antibody, binding; pKd 8.0; human; PMID 36198215)
claudin 18 [CLDN18] (antibody, binding; human; PMID 36198215)